Reaction: Arg-Pro-Arg-Gly-Gly-Ser-Phe + ATP = Arg-Pro-Arg-Gly-Gly-Ser-phosphate-Phe + ADP
Not balanced or not checked.

The same reaction in each source database:
- SABIO-RK: ATP + Arg-Pro-Arg-Gly-Gly-Ser-Phe = ADP + Arg-Pro-Arg-Gly-Gly-Ser-phosphate-Phe

Names: non-specific serine/threonine protein kinase
EC numbers: 2.7.11.1 (non-specific serine/threonine protein kinase)
Source identifiers: SABIO-RK 13748
MetaNetX MNXR132299
